Fut9 (MGI:MGI:1330859)
Organism: Mus musculus
Type: Gene Ontology causal activity model

Annotated activities:
- Fut9 has alpha-(1->3)-fucosyltransferase activity [direct assay: PMID 15364956]
- Fut9 acts causally upstream of or within glycoprotein biosynthetic process [direct assay: PMID 15364956]